Text mining of the figure suggests these Homo sapiens genes: PTGIS, MT-CO2, CYP4A11, GC, CYP2C8, EPHX2

Caption: Depicts the eicosanoid inflammatory pathway. Genes shown in red contain a SNP associated with worse functional outcome. The COX2 locus contains both risk and protective variants which are detailed in the gray boxes. Abbreviations are as follows: thromboxane A2 (TXA2), prostacyclin (PGI2), prostaglandin H2 (PGH2), 20-hydroxyeicostetarenoic acid (20-HETE), epoxyeicosatrienoic acids (EET), and dihydroxyeicosatrienoic acid (DHET)
Paper: Genetics of ischemic stroke functional outcome. Troy P. Carnwath, et al. J Neurol. 2024 Mar 19;271(5). PMC11055934, F1
Pathway figure: Depicts the eicosanoid inflammatory pathway
